Curated chemical-gene interactions, Comparative Toxicogenomics Database
Organism: Mus musculus

Interactions in context:
- the compound inhibits the reaction [Oxaliplatin results in increased activity of ACHE protein] (PMID 34896366)

Effects on cell and tissue processes:
- the compound affects the reaction [Oxaliplatin affects ATP hydrolysis activity], in Cerebral Cortex (PMID 34896366)
- the compound affects the reaction [Oxaliplatin affects ATP hydrolysis activity], in Hippocampus (PMID 34896366)
- the compound affects the reaction [Oxaliplatin affects ATP hydrolysis activity], in Spinal Cord (PMID 34896366)
- the compound inhibits the reaction [Oxaliplatin affects cognition] (PMID 34896366)
- the compound inhibits the reaction [Oxaliplatin results in increased detection of oxidative stress], in Cerebral Cortex (PMID 34896366)
- the compound inhibits the reaction [Oxaliplatin results in increased detection of oxidative stress], in Hippocampus (PMID 34896366)
- the compound inhibits the reaction [Oxaliplatin results in increased detection of oxidative stress], in Spinal Cord (PMID 34896366)
- the compound inhibits the reaction [Oxaliplatin results in decreased exploration behavior] (PMID 34896366)
- the compound inhibits the reaction [Oxaliplatin results in decreased memory] (PMID 34896366)
- the compound inhibits the reaction [Formaldehyde results in increased sensory perception of pain], in Foot (PMID 34896366)
- the compound inhibits the reaction [Freund's Adjuvant results in increased sensory perception of pain], in Foot (PMID 34896366)
- the compound inhibits the reaction [Oxaliplatin results in increased sensory perception of pain], in Foot (PMID 34896366)
- the compound affects the reaction [Oxaliplatin results in increased superoxide dismutase activity], in Cerebral Cortex (PMID 34896366)
- the compound affects the reaction [Oxaliplatin results in increased superoxide dismutase activity], in Hippocampus (PMID 34896366)

Compound: MTDZ compound (MeSH C000721091)
